# Linalyl acetate
KEGG compound C09863

## Properties
  Formula: C12H20O2
  Exact mass: 196.1463
  Mol weight: 196.29

## Classification
  Lipids > PR  Prenol lipids > PR01 Isoprenoids > PR0102 C10 isoprenoids (monoterpenes) > PR010201 Acyclic monoterpenoids
  Phytochemical compounds > Terpenoids > Monoterpenoids (C10) > Linear monoterpenes

## Cross-references
  CAS: 115-95-7
  PubChem: 12049
  ChEBI: 6469 78334
  LIPIDMAPS: LMPR0102010009
  KNApSAcK: C00003048
  J-GLOBAL: J2.900I
